N1a-N1b:*-C5a:C5a-C5a
KEGG reaction class RC00811 (atom-type changes at the reaction centre, the different atoms and the matched atoms)

Substrate-product pairs
Urea / 3-Oxo-3-ureidopropanoate
Urea / 3-Oxo-3-ureidoisobutyrate
Oxalureate / Oxamate

Reactions
Carbamoyl phosphate + Oxamate <=> Orthophosphate + Oxalureate (R02937)
3-Oxo-3-ureidopropanoate + H2O <=> Malonate + Urea (R07629)
3-Oxo-3-ureidoisobutyrate + H2O <=> Methylmalonate + Urea (R10778)

Pathways
Purine metabolism (rn00230)
Pyrimidine metabolism (rn00240)
Metabolic pathways (rn01100)
Microbial metabolism in diverse environments (rn01120)

Orthologs
oxamate carbamoyltransferase subunit AllF [EC:2.1.3.5] (K02381)
ureidomalonase [EC:3.5.1.95] (K19795)
oxamate carbamoyltransferase [EC:2.1.3.5] (K22601)
oxamate carbamoyltransferase subunit AllG [EC:2.1.3.5] (K28794)
oxamate carbamoyltransferase subunit AllH [EC:2.1.3.5] (K28795)
